EC 6.2.1.8: oxalate--CoA ligase

Other names: oxalyl-CoA synthetase
Class: Ligases (EC 6.-.-.-) > Forming carbon-sulfur bonds (EC 6.2.-.-) > Acid--thiol ligases (EC 6.2.1.-)
Reaction catalysed:
- oxalate + ATP + CoA = oxalyl-CoA + AMP + diphosphate
Rhea reactions: oxalate + ATP + CoA = oxalyl-CoA + AMP + diphosphate (RHEA:18293)
Cofactors recorded on its proteins: Mg(2+) (1)

Swiss-Prot proteins (3 in 3 organisms):
- Arabidopsis thaliana (Mouse-ear cress): AAE3 (Q9SMT7)
- Saccharomyces cerevisiae (strain ATCC 204508 / S288c) (Baker's yeast): PCS60 (P38137)
- Schizosaccharomyces pombe (strain 972 / ATCC 24843) (Fission yeast): pcs60 (O74976)
